PDCD6IP (Homo sapiens): relations recorded in Comparative Toxicogenomics Database
This database curates links between chemicals and genes. Its gene-to-gene pairs are inferred by rule, often only because both genes are linked to the same chemical, so the cited papers may not show a direct effect.

PDCD6IP has its expression controlled by FGF2 [PMID 37664457]; INS [PMID 28628672].
PDCD6IP has its state changed by OGA.
PDCD6IP is affected by 17beta-hydroxy-17-methylestra-4,9,11-trien-3-one [PMID 17152098]; 3-isobutyl-1-methyl-7H-xanthine [PMID 28628672]; 4,4'-diisothiocyano-trans-stilbene-2,2'-disulfonic acid [PMID 29421517]; 4,4'-sulfonyldiphenol [PMID 28628672]; 5-fluorouracil [PMID 17039268]; Bisphenol B [PMID 34186270]; Dithiothreitol [PMID 21692457]; Enterolactone [PMID 19167446]; Lactic Acid [PMID 30851411]; N-acetyl-L-cysteine [PMID 37487865]; N-benzyloxycarbonyl-L-leucyl-L-leucyl-L-leucinal [PMID 21692457]; acrolein [PMID 32699268]; aflatoxin B1 [PMID 27153756]; all-trans-retinoic acid [PMID 33167477]; alpha-pinene [PMID 32699268]; antimycin A [PMID 33512557]; aristolochic acid A [PMID 33212167]; atrazine [PMID 22378314]; azoxystrobin [PMID 33512557]; beauvericin [PMID 29203277]; benzo[a]pyrene [PMID 20064835, 27901495]; bisphenol A [PMID 37567409]; bisphenol F [PMID 34186270]; butyric acid [PMID 34581912]; calcitriol [PMID 16002434].
PDCD6IP is affected by copper(II) sulfate [PMID 19549813]; coumestrol [PMID 19167446]; dexamethasone [PMID 28628672]; enzyme inhibitor [PMID 23301498]; genistein [PMID 18847459]; hesperetin [PMID 37487865]; indometacin [PMID 28628672]; ivermectin [PMID 32959892]; methylmercury chloride [PMID 28001369]; morusin [PMID 29421517]; ozone [PMID 32699268]; paracetamol [PMID 21420995]; picoxystrobin [PMID 33512557]; ribonucleotide; rotenone [PMID 25682864, 33512557]; thapsigargin [PMID 21692457]; uranium atom [PMID 15672453]; volatile organic compound [PMID 32699268].